Category: CytokineR;IG;Type1
Organism: Homo sapiens
Source: Almen2009, classes

Members (36):
CNTFR, CRLF1, CSF2RB, CSF3R, EPOR, GHR, IL11RA, IL12RB2, IL13RA1, IL13RA2, IL15RA, IL18R1, IL18RAP, IL1R1, IL1R2, IL1RAP, IL1RAPL1, IL1RAPL2, IL1RL1, IL23R, IL2RA, IL2RG, IL31RA, IL3RA, IL4R, IL5RA, IL6R, IL6ST, IL7R, IL9R, LEPR, LIFR, MPL, OSMR, PRLR, SIGIRR